1-palmitoyl-2-arachidonyl-3-phosphorylcholine
organism not stated, Comparative Toxicogenomics Database, MeSH C468114

1-palmitoyl-2-arachidonyl-3-phosphorylcholine metabolite results in decreased activity of protein:
- TLR2, TLR4 (PMID 27020609)
